Virulence

ModelSEED model template for microbial. Each reaction is followed by the functional roles that bring it into a model.

ATP + H+ + 2,3-Dihydroxybenzoate <=> PPi + (2,3-Dihydroxybenzoyl)adenylate (rxn01093; conditional)
  requires: 2,3-dihydroxybenzoate-AMP ligase (EC 2.7.7.58) [enterobactin] siderophore
S-Adenosyl-L-methionine + trans-Aconitate <=> S-Adenosyl-homocysteine + (E)-3-(Methoxycarbonyl)pent-2-enedioate (rxn04016; conditional)
  requires: Trans-aconitate 2-methyltransferase (EC 2.1.1.144)
S-Ribosylhomocysteine => Homocysteine + 4-5-dihydroxy-2-3-pentanedione (rxn05958; conditional)
  requires: S-ribosylhomocysteine lyase (EC 4.4.1.21)
2 H+ + phosphatidylserine didodecanoyl <=> CO2 + phosphatidylethanolamine didodecanoyl (rxn09197; conditional)
  requires: Phosphatidylserine decarboxylase (EC 4.1.1.65)
2 H+ + phosphatidylserine ditetradecanoyl <=> CO2 + phosphatidylethanolamine ditetradecanoyl (rxn09198; conditional)
  requires: Phosphatidylserine decarboxylase (EC 4.1.1.65)
2 H+ + phosphatidylserine ditetradec-7-enoyl <=> CO2 + phosphatidylethanolamine ditetradec-7-enoyl (rxn09199; conditional)
  requires: Phosphatidylserine decarboxylase (EC 4.1.1.65)
2 H+ + phosphatidylserine dihexadecanoyl <=> CO2 + phosphatidylethanolamine dihexadecanoyl (rxn09200; conditional)
  requires: Phosphatidylserine decarboxylase (EC 4.1.1.65)
2 H+ + phosphatidylserine dihexadec-9-enoyl <=> CO2 + phosphatidylethanolamine dihexadec-9enoyl (rxn09201; conditional)
  requires: Phosphatidylserine decarboxylase (EC 4.1.1.65)
2 H+ + phosphatidylserine dioctadecanoyl <=> CO2 + phosphatidylethanolamine dioctadecanoyl (rxn09202; conditional)
  requires: Phosphatidylserine decarboxylase (EC 4.1.1.65)
2 H+ + phosphatidylserine dioctadec-11-enoyl <=> CO2 + phosphatidylethanolamine dioctadec-11-enoyl (rxn09203; conditional)
  requires: Phosphatidylserine decarboxylase (EC 4.1.1.65)
Formate [inside] + 3 H+ [inside] + Ubiquinone-8 [inside] => CO2 [inside] + 2 H+ [outside] + Ubiquinol-8 [inside] (rxn10114; conditional)
  requires: Formate dehydrogenase O beta subunit (EC 1.2.1.2) AND Formate dehydrogenase N beta subunit (EC 1.2.1.2) AND Formate dehydrogenase N gamma subunit (EC 1.2.1.2) AND Formate dehydrogenase N alpha subunit (EC 1.2.1.2) AND Formate dehydrogenase O alpha subunit (EC 1.2.1.2) AND Formate dehydrogenase O gamma subunit (EC 1.2.1.2) AND Formate dehydrogenase H (EC 1.2.1.2)
2 H+ + Diisoheptadecanoylphosphatidylserine <=> CO2 + Diisoheptadecanoylphosphatidylethanolamine (rxn10232; conditional)
  requires: Phosphatidylserine decarboxylase (EC 4.1.1.65)
2 H+ + Dianteisoheptadecanoylphosphatidylserine <=> CO2 + Dianteisoheptadecanoylphosphatidylethanolamine (rxn10233; conditional)
  requires: Phosphatidylserine decarboxylase (EC 4.1.1.65)
2 H+ + Diisotetradecanoylphosphatidylserine <=> CO2 + Diisotetradecanoylphosphatidylethanolamine (rxn10234; conditional)
  requires: Phosphatidylserine decarboxylase (EC 4.1.1.65)
2 H+ + Diisopentadecanoylphosphatidylserine <=> CO2 + Diisopentadecanoylphosphatidylethanolamine (rxn10235; conditional)
  requires: Phosphatidylserine decarboxylase (EC 4.1.1.65)
2 H+ + Dianteisopentadecanoylphosphatidylserine <=> CO2 + Dianteisopentadecanoylphosphatidylethanolamine (rxn10236; conditional)
  requires: Phosphatidylserine decarboxylase (EC 4.1.1.65)
2 H+ + Diisohexadecanoylphosphatidylserine <=> CO2 + Diisohexadecanoylphosphatidylethanolamine (rxn10237; conditional)
  requires: Phosphatidylserine decarboxylase (EC 4.1.1.65)
Zn2+ [inside] + H+ [outside] + K+ [outside] <=> Zn2+ [outside] + H+ [inside] + K+ [inside] (rxn05315; conditional)
  requires: Cobalt-zinc-cadmium resistance protein CzcD
H+ [outside] + K+ [outside] + Cd2+ [inside] <=> H+ [inside] + K+ [inside] + Cd2+ [outside] (rxn05517; conditional)
  requires: Cobalt-zinc-cadmium resistance protein CzcD
Arsenate [inside] => Arsenate [outside] (rxn05506; conditional)
  requires: Arsenical pump membrane protein OR Arsenic efflux pump protein
Arsenite [inside] <=> Arsenite [outside] (rxn05507; conditional)
  requires: Arsenical pump membrane protein OR Arsenic efflux pump protein
Mg [inside] <=> Mg [outside] (rxn05616; conditional)
  requires: Magnesium transporter OR Magnesium and cobalt transport protein CorA